PPM1E (Homo sapiens): relations recorded in HumanCyc
These relations were computed from reaction records, so a cited paper may support only one of the underlying steps.

PPM1E catalyses a step that precedes the step catalysed by GALNT1 [PMID 7592619, 8690719]; GALNT10; GALNT11; GALNT12; GALNT13; GALNT14; GALNT15; GALNT16; GALNT17; GALNT18; GALNT2; GALNT3; GALNT4; GALNT5; GALNT6; GALNT7; GALNT8; GALNT9; GALNTL6; OGT [PMID 2137449]; SELENOO [PMID 30270044].